Subunit: CDC16
Organism: Homo sapiens

Complexes listed under this subunit:
- CDC16 x6, CDC26 x6 [PDB; PDB:3hym]